guanosine nucleotides degradation II

Organism: Arabidopsis thaliana
Source: AraCyc 15.0

Reaction steps:
1. GMP + H2O => guanosine + phosphate (EC 3.1.3.5; RXN-7609)
   enzyme: guanosine-5'-phosphate phosphohydrolase, encoded by AT2G23890.2; evidence: computational
2. guanosine + H2O => D-ribofuranose + guanine (EC 3.2.2.1; RXN0-366)
   no enzyme is linked to this step in the database
3. H+ + H2O + guanine => ammonium + xanthine (EC 3.5.4.3; GUANINE-DEAMINASE-RXN)
   enzyme: guanine deaminase, encoded by AT5G28050.3, AT3G05300.1; evidence: computational
4. H2O + NAD+ + xanthine => urate + NADH + H+ (EC 1.17.1.4; RXN0-901)
   enzyme: xanthine dehydrogenase, encoded by AT3G04390.1, AT4G31196.1, AT4G37500.1, AT4G02180.1, AT4G34900.1; evidence: computational
   enzyme: xanthine dehydrogenase, encoded by AT4G34890.1; evidence: experimental, PMID 14726515
   enzyme: xanthine dehydrogenase, encoded by AT4G34890.1; inhibited by allopurinol, potassium cyanide, p-hydroxymercuribenzoate; evidence: experimental, PMID 14726515

Genes (15): AT2G23890, AT5G28050, AT3G05300, AT3G04390, XDH1, AT4G31196, AT4G37500, AT4G02180, XDH2, AT2G38680, AT4G14930, AT1G75210, AT5G48960, AT1G72880, SAL1

Identifier: PWY-6606
Pathway class: Guanosine Nucleotide Degradation
Linked pathways: urate -> urate degradation to allantoin I
Evidence: experimental
References: PMID 7551735

Summary:
General Background

The distinction between nucleoside degradation and salvage is not always straight forward. A general rule is that degradation pathways start with the nucleotide forms and convert them to simpler forms, eventually leading to complete mineralization, while salvage pathways start with either the nucleoside or the free base form, and convert those to the nucleotide forms.

Nucleotide recycling is achieved by a combination of both types - a nucleotide is partially degraded via a degradation pathway, but the products are shuttled into a salvage pathway rather then towrds complete mineralization.

About This Pathway

In most plants, purine nucleotides are completely degraded to CO2 and ammonia via the ureides S-allantoin and allantoate. This degradation proceeds via the intermediates xanthine and urate.

The initial step of GMP degradation in this pathway is the conversion of GMP to guanosine, which can be degraded to xanthine via guanine. The enzyme that converts guanosine to guanine, guanosine deaminase, has been reported in fungi [PMID 7551735] and green plants. A different route from guanosine to xanthine is described in guanosine nucleotides degradation I.

xanthine is converted to urate by xanthine dehydrogenase [PMID 14726515], and the latter is converted to S-allantoin as described in urate degradation to allantoin.

This plant/fungal pathway is very similar to that found in mammals. However, mammals do not have the enzyme guanosine deaminase (EC 3.5.4.15) and instead use purine nucleoside phosphorylase (EC 2.4.2.1) [PMID 14725335] (see pathway guanosine nucleotides degradation III).
